pathway: Biosynthesis of type II polyketide products

ModelSEED model template for fungi. Each reaction is followed by the functional roles that bring it into a model.

Tetrangomycin <=> H2O + Tetrangulol (rxn04485; gapfilling)
Urdamycinone B + dTDP-beta-L-rhodinose <=> H+ + dTDP + 100-1 (rxn04494; gapfilling)
dTDP-D-olivose + 100-1 <=> H+ + dTDP + Urdamycin B (rxn14030; conditional)
epsilon-Rhodomycinone + dTDP-beta-L-daunosamine <=> H+ + dTDP + Rhodomycin D (rxn04516; conditional)
100-2 + dTDP-beta-L-rhodinose <=> H+ + dTDP + Urdamycin G (rxn04502; gapfilling)
dTDP-D-olivose + Urdamycin G <=> H+ + dTDP + Urdamycin A (rxn14253; conditional)
Premithramycin A1 + dTDP-beta-D-oliose <=> H+ + dTDP + Premithramycin A2' (rxn04549; conditional)
Premithramycin A2' + dTDP-beta-D-mycarose <=> H+ + dTDP + Premithramycin A3 (rxn04550; gapfilling)
Urdamycinone F <=> H2O + Aquayamycin (rxn04500; gapfilling)
Aquayamycin + dTDP-beta-L-rhodinose <=> H+ + dTDP + 100-2 (rxn04501; gapfilling)
S-Adenosyl-L-methionine + Aklanonic acid <=> S-Adenosyl-homocysteine + Aklanonic acid methyl ester (rxn04512; conditional)
Aklanonic acid methyl ester <=> Aklaviketone (rxn04513; conditional)
H+ + D 788-1 <=> CO2 + 13-Deoxycarminomycin (rxn04518; gapfilling)
Tetracenomycin F2 <=> H2O + Tetracenomycin F1 (rxn04531; gapfilling)
S-Adenosyl-L-methionine + 4-Demethylpremithramycinone <=> S-Adenosyl-homocysteine + H+ + Premithramycinone (rxn04547; conditional)
dTDP-D-olivose + Premithramycinone <=> H+ + dTDP + Premithramycin A1 (rxn13989; conditional)
S-Adenosyl-L-methionine + Nogalonic acid <=> S-Adenosyl-homocysteine + NAME (rxn07140; conditional)
NAME <=> Auraviketone (rxn07141; conditional)